Organism: Mus musculus
Source: PhosphoSitePlus regulatory sites

Modified sites with a known effect (1):
- S127 phosphorylation: AVARPFMsQKVRTKA | domain 7tm_1 | function: receptor desensitization, altered | PMID 17595524

Protein: Ltb4r (leukotriene B4 receptor 1)
Protein type: GPCR, family 1; Membrane protein, integral; Membrane protein, multi-pass; Receptor, GPCR
UniProt: O88855
